hsa-miR-572
Mus musculus, miRTarBase

Content: experimentally tested microRNA to target interactions; genes are those of the organism named

Weak evidence from HITS-CLIP聽, PMID 24038734 (1):
Atg9a
